MNXR173718: acetate:[acyl-carrier-protein] ligase (AMP-forming)

Reaction: diphosphate + Acetyl-ACP + AMP = acetate + ATP + ACP
Not balanced or not checked.
Compounds:
- diphosphate (MNXM11; chebi:33019), HO7P2, charge -3, SMILES [H]OP(=O)([O-])OP(=O)([O-])[O-]
- Acetyl-ACP (MNXM727677; seedM:cpd11494)
- AMP (MNXM728294; chebi:456215), C10H12N5O7P, charge -2, SMILES NC1=NC=NC2=C1N=CN2[C@@H]1O[C@H](COP(=O)([O-])[O-])[C@@H](O)[C@H]1O
- acetate (MNXM26; chebi:30089), C2H3O2, charge -1, SMILES CC(=O)[O-]
- ATP (MNXM3; chebi:30616), C10H12N5O13P3, charge -4, SMILES NC1=NC=NC2=C1N=CN2[C@@H]1O[C@H](COP(=O)([O-])OP(=O)([O-])OP(=O)([O-])[O-])[C@@H](O)[C@H]1O
- ACP (MNXM740696; seedM:cpd11493)
EC numbers: 6.2.1.35 (acetate--[acyl-carrier protein] ligase)

The same reaction in each source database:
- ModelSEED rxn16317 (acetate:[acyl-carrier-protein] ligase (AMP-forming); R09475): ATP + Acetate + ACP = PPi + AMP + H+ + Acetyl-ACP
